Regulon: MtlR regulon
Organism: Lactococcus lactis subsp. lactis Il1403
Source: RegPrecise 3
Regulator type: Transcription factor
Regulation mode: activator
Size: 3 genes in 1 operons
Method: comparative genomics reconstruction; positions are relative to the first gene's start codon
Biological process: Mannitol utilization
Effector: MtlA, mannitol-specific enzyme IICB PTS component; HPr, phosphocarrier protein
Regulator family: BglG
Regulator locus tag: L30901
Regulog: MtlR - Streptococcaceae

Regulated operons:
- mtlR-mtlF-mtlD. Site: TCTGACACAATTGTTGTGACACA at -550 (score 6.5). Genes: mtlR (L30901): Mannitol utilization transcription activator MtlR, BglG family; mtlF (L32907): PTS system, mannitol-specific IIA component (EC 2.7.1.69); mtlD (L33416): Mannitol-1-phosphate 5-dehydrogenase (EC 1.1.1.17).
